MNXR171431: reaction in the MetaNetX namespace

Reaction: NADH + O2 + a 3beta-hydroxy-4beta-hydroxymethyl-4alpha-methylsteroid = a 3beta-hydroxy-4beta-formyl-4alpha-methylsteroid + NAD(+) + 2 H2O
Not balanced or not checked.

The same reaction in each source database:
- MetaCyc RXN-20107: a 3beta-hydroxy-4beta-hydroxymethyl-4alpha-methylsteroid + NADH + dioxygen + H+ => a 3beta-hydroxy-4beta-formyl-4alpha-methylsteroid + NAD+ + 2 H2O
- Rhea 60056: a 3beta-hydroxy-4beta-hydroxymethyl-4alpha-methylsteroid + NADH + O2 + H(+) = a 3beta-hydroxy-4beta-formyl-4alpha-methylsteroid + NAD(+) + 2 H2O
